Regulon: LysG regulon
Species: Corynebacterium aurimucosum ATCC 700975
Database: RegPrecise 3
Biological process: Amino acid efflux
Effector: Lysine; Histidine; Arginine
Regulator family: LysR
Regulator locus tag: cauri_1122
Regulog: LysG - Corynebacteriaceae
Regulator type: Transcription factor
Size: 2 genes in 2 operons
Method: comparative genomics reconstruction; positions are relative to the first gene's start codon

Regulated operons:
Operon lysG
  Site: TGAACCCGCTCCA at 1 (score 5)
  lysG (cauri_1122): Lysine transport transcriptional regulatory protein LysG, LysR
Operon lysE
  Site: TGGAGCGGGTTCA at -66 (score 5)
  lysE (cauri_1121): Lysine export protein
